Organism: Cupriavidus necator (strain ATCC 17699 / DSM 428 / KCTC 22496 / NCIMB 10442 / H16 / Stanier 337) (Ralstonia eutropha)

Member: Putative transglycosylase H16_A0665, gene H16_A0665, UniProt Q07259, EC 2.4.2.-
  Location: Secreted. Membrane
  Function: Cell wall formation.
Member: D-alanine--D-alanine ligase, gene ddl (H16_A3271), UniProt Q0K6M6, EC 6.3.2.4
  2 D-alanine + ATP = D-alanyl-D-alanine + ADP + phosphate + H(+) [RHEA:11224]
  Cofactors: Mg(2+), Mn(2+)
  Location: Cytoplasm
  Function: Cell wall formation.
  Evidence for the pathway: by sequence model
Member: Phospho-N-acetylmuramoyl-pentapeptide-transferase, gene mraY (H16_A3276), UniProt Q0K6M1, EC 2.7.8.13
  UDP-N-acetyl-alpha-D-muramoyl-L-alanyl-gamma-D-glutamyl-meso-2,6-diaminopimeloyl-D-alanyl-D-alanine + di-trans,octa-cis-undecaprenyl phosphate = di-trans,octa-cis-undecaprenyl diphospho-N-acetyl-alpha-D-muramoyl-L-alanyl-D-glutamyl-meso-2,6-diaminopimeloyl-D-alanyl-D-alanine + UMP [RHEA:28386]
  Cofactors: Mg(2+)
  Location: Cell inner membrane; Multi-pass membrane protein
  Function: Catalyzes the initial step of the lipid cycle reactions in the biosynthesis of the cell wall peptidoglycan: transfers peptidoglycan precursor phospho-MurNAc-pentapeptide from UDP-MurNAc-pentapeptide onto the lipid carrier undecaprenyl phosphate, yielding undecaprenyl-pyrophosphoryl-MurNAc-pentapeptide, known as lipid I.
  Evidence for the pathway: by sequence model
Member: UDP-N-acetylglucosamine 1-carboxyvinyltransferase, gene murA (H16_A3418), UniProt Q0K685, EC 2.5.1.7
  phosphoenolpyruvate + UDP-N-acetyl-alpha-D-glucosamine = UDP-N-acetyl-3-O-(1-carboxyvinyl)-alpha-D-glucosamine + phosphate [RHEA:18681]
  Location: Cytoplasm
  Function: Cell wall formation. Adds enolpyruvyl to UDP-N-acetylglucosamine.
  Evidence for the pathway: by sequence model
Member: UDP-N-acetylmuramate--L-alanine ligase, gene murC (H16_A3272), UniProt Q0K6M5, EC 6.3.2.8
  UDP-N-acetyl-alpha-D-muramate + L-alanine + ATP = UDP-N-acetyl-alpha-D-muramoyl-L-alanine + ADP + phosphate + H(+) [RHEA:23372]
  Location: Cytoplasm
  Function: Cell wall formation.
  Evidence for the pathway: by sequence model
Member: UDP-N-acetylglucosamine--N-acetylmuramyl-(pentapeptide) pyrophosphoryl-undecaprenol N-acetylglucosamine transferase, gene murG (H16_A3273), UniProt Q0K6M4, EC 2.4.1.227
  di-trans,octa-cis-undecaprenyl diphospho-N-acetyl-alpha-D-muramoyl-L-alanyl-D-glutamyl-meso-2,6-diaminopimeloyl-D-alanyl-D-alanine + UDP-N-acetyl-alpha-D-glucosamine = di-trans,octa-cis-undecaprenyl diphospho-[N-acetyl-alpha-D-glucosaminyl-(1->4)]-N-acetyl-alpha-D-muramoyl-L-alanyl-D-glutamyl-meso-2,6-diaminopimeloyl-D-alanyl-D-alanine + UDP + H(+) [RHEA:31227]
  Location: Cell inner membrane; Peripheral membrane protein; Cytoplasmic side
  Evidence for the pathway: by sequence model

Pathway: peptidoglycan biosynthesis (cell wall biogenesis) in Cupriavidus necator (strain ATCC 17699 / DSM 428 / KCTC 22496 / NCIMB 10442 / H16 / Stanier 337) (Ralstonia eutropha).
